Relations of Homo sapiens CLDN34 in Comparative Toxicogenomics Database, through Pathway Commons

CLDN34 is affected by sodium arsenite [PMID 29301061].